Msi2 (MGI:MGI:1923876)
GO-CAM causal activity model. Organism: Mus musculus.

Annotated activities:
- Msi2 has poly(U) RNA binding [direct assay: PMID 11588182]
- Msi2 has single-stranded RNA binding [direct assay: PMID 11588182]
Other statements:
- Msi2 (located in cytoplasm) [direct assay: PMID 11588182]